Reaction: R-S-Cysteinylglycine + L-glutamate = R-S-Glutathione + H2O
Not balanced or not checked.
Compounds:
- R-S-Cysteinylglycine (MNXM726749; seedM:cpd16496), C5H9N2O3S*, charge 0, SMILES [*]SC[C@H]([NH3+])C(=O)NCC(=O)[O-]
- L-glutamate (MNXM741173; chebi:29985), C5H8NO4, charge -1, SMILES [NH3+][C@@H](CCC(=O)[O-])C(=O)[O-]
- R-S-Glutathione (MNXM734337; seedM:cpd12076), C10H15N3O6S*, charge -1, SMILES [*]SC[C@H](NC(=O)CC[C@H]([NH3+])C(=O)[O-])C(=O)NCC(=O)[O-]
- H2O (WATER; mnx:WATER), H2O, charge 0, SMILES [H]O[H]

The same reaction in each source database:
- ModelSEED: H2O + R-S-Glutathione = L-Glutamate + R-S-Cysteinylglycine

Names: (5-Glutamyl)-peptide:amino-acid 5-glutamyltransferase; R03916; gamma-glutamyltransferase
EC numbers: 2.3.2.2 (gamma-glutamyltransferase)
Source identifiers: ModelSEED rxn11997
MetaNetX MNXR148456
